HBV interaction with the ER-associated degradation pathway
Modulation of the unfolded protein response by the human hepatitis B virus. Catalin Lazar, et al. Front Microbiol. 2014;5:433. PMC4137222, F2

HBV interaction with the ER-associated degradation pathway. HBV activates expression of EDEMs, which promote degradation of wild-type, assembly-competent HBV surface proteins, reducing the production of subviral and viral particles (A). Silencing of endogenous EDEM1 in HBV replicating cells induces accumulation of folding-competent envelope proteins and increases secretion of subviral and viral particles (B).

Text mining of the figure suggests these Homo sapiens genes: EDEM1, EDEM3, EDEM2
